A putative signaling pathway of parkin expression induced by MIDN
Midnolin is a novel regulator of parkin expression and is associated with Parkinson’s Disease. Yutaro Obara, et al. Sci Rep. 2017;7:5885. PMC5517452, F7

A putative signaling pathway of parkin expression induced by MIDN. Under normal conditions, MIDN is upregulated by both NGF, via ERK1/2 and ERK5, and cAMP signaling. MIDN then promotes neurite outgrowth. Parkin gene expression is promoted by MIDN and ATF4 via the CRE binding site in the parkin core promoter. Parkin then promotes the ubiquitination of misfolded proteins and maintains protein quality. Conversely, when MIDN is down-regulated, ATF4 expression levels also decrease, causing a down-regulation of parkin and a consequent accumulation of misfolded proteins, which can act as a trigger for PD.

Candidate Homo sapiens genes, from OCR of the figure and alias matching: NGF, MIDN, ATF4, PRKN
